Left side:
- 1-acyl-sn-glycero-3-phospho-(1'-sn-glycerol) [1-acyl-sn-glycero-3-phospho-(1'-sn-glycerol)(1−)]: CHEBI:64840; formula C7H13O9PR, charge -1; SMILES *C(=O)OC[C@@H](O)COP(=O)([O-])OC[C@@H](O)CO
- (9Z)-octadecenoyl-CoA [oleoyl-CoA(4−)]: CHEBI:57387; formula C39H64N7O17P3S, charge -4; SMILES CCCCCCCC/C=C\CCCCCCCC(=O)SCCNC(=O)CCNC(=O)[C@H](O)C(C)(C)COP(=O)([O-])OP(=O)([O-])OC[C@H]1O[C@@H](n2cnc3c(N)ncnc32)[C@H](O)[C@@H]1OP(=O)([O-])[O-]
Right side:
- 1-acyl-2-(9Z-octadecenoyl)-sn-glycero-3-phospho-(1'-sn-glycerol) [1-acyl-2-oleoyl-sn-glycero-3-phospho-(1'-sn-glycerol)(1−)]: CHEBI:75173; formula C25H45O10PR, charge -1; SMILES *C(=O)OC[C@H](COP(=O)([O-])OC[C@@H](O)CO)OC(=O)CCCCCCC/C=C\CCCCCCCC
- CoA [coenzyme A(4−)]: CHEBI:57287; formula C21H32N7O16P3S, charge -4; SMILES CC(C)(COP(=O)([O-])OP(=O)([O-])OC[C@H]1O[C@@H](n2cnc3c(N)ncnc32)[C@H](O)[C@@H]1OP(=O)([O-])[O-])[C@@H](O)C(=O)NCCC(=O)NCCS
Reaction SMILES (left to right): *C(=O)OC[C@@H](O)COP(=O)([O-])OC[C@@H](O)CO.CCCCCCCC/C=C\CCCCCCCC(=O)SCCNC(=O)CCNC(=O)[C@H](O)C(C)(C)COP(=O)([O-])OP(=O)([O-])OC[C@H]1O[C@@H](N2C=NC3=C2N=CN=C3N)[C@H](O)[C@@H]1OP(=O)([O-])[O-]>>*C(=O)OC[C@H](COP(=O)([O-])OC[C@@H](O)CO)OC(=O)CCCCCCC/C=C\CCCCCCCC.CC(C)(COP(=O)([O-])OP(=O)([O-])OC[C@H]1O[C@@H](N2C=NC3=C2N=CN=C3N)[C@H](O)[C@@H]1OP(=O)([O-])[O-])[C@@H](O)C(=O)NCCC(=O)NCCS
Status: approved, chemically balanced.

Enzymes curated in Swiss-Prot (4 proteins, 4 organisms):
- Homo sapiens (Human): LCLAT1, Lysocardiolipin acyltransferase 1 (Q6UWP7; physiological direction left-to-right; experimental; PMID:19075029)
- Danio rerio (Zebrafish) (Brachydanio rerio): lclat1, Lysocardiolipin acyltransferase 1 (Q6NYV8; physiological direction left-to-right; by similarity)
- Gallus gallus (Chicken): LCLAT1, Lysocardiolipin acyltransferase 1 (Q5F3X0; physiological direction left-to-right; by similarity)
- Mus musculus (Mouse): Lclat1, Lysocardiolipin acyltransferase 1 (Q3UN02; physiological direction left-to-right; by similarity)

Literature: PMID:19075029

These participants make up RHEA:37619: 1-acyl-sn-glycero-3-phospho-(1'-sn-glycerol) + (9Z)-octadecenoyl-CoA = 1-acyl-2-(9Z-octadecenoyl)-sn-glycero-3-phospho-(1'-sn-glycerol) + CoA
Specific form of: 1-acyl-sn-glycero-3-phospho-(1'-sn-glycerol) + an acyl-CoA = a 1,2-diacyl-sn-glycero-3-phospho-(1'-sn-glycerol) + CoA (RHEA:33203)
